Organism: Homo sapiens
Category: Metabolite Pathway / Drug Action

Compounds and other labels in the diagram
Darifenacin

Pathway: Darifenacin Drug Metabolism Action Pathway (SMP0142950)